Members of THIQ antibiotics, biosynthesis, and activation of NDM
Reductive inactivation of the hemiaminal pharmacophore for resistance against tetrahydroisoquinoline antibiotics. Wan-Hong Wen, et al. Nat Commun. 2021;12:7085. PMC8648761, F1

a Chemical structures of typical THIQ antibiotics. b Proposed mechanism of THIQ antibiotic-mediated DNA alkylation. c Brief summary of NDM biosynthetic pathway featuring with intracellular pharmacophore quenching and extracellular reactivation.
